Organism: Thioalkalivibrio sulfidiphilus (strain HL-EbGR7)

Member: Probable peptidoglycan glycosyltransferase FtsW, gene ftsW (Tgr7_0768), UniProt B8GMM8, EC 2.4.99.28
  [GlcNAc-(1->4)-Mur2Ac(oyl-L-Ala-gamma-D-Glu-L-Lys-D-Ala-D-Ala)](n)-di-trans,octa-cis-undecaprenyl diphosphate + beta-D-GlcNAc-(1->4)-Mur2Ac(oyl-L-Ala-gamma-D-Glu-L-Lys-D-Ala-D-Ala)-di-trans,octa-cis-undecaprenyl diphosphate = [GlcNAc-(1->4)-Mur2Ac(oyl-L-Ala-gamma-D-Glu-L-Lys-D-Ala-D-Ala)](n+1)-di-trans,octa-cis-undecaprenyl diphosphate + di-trans,octa-cis-undecaprenyl diphosphate + H(+) [RHEA:23708]
  Location: Cell inner membrane; Multi-pass membrane protein
  Evidence for the pathway: by sequence model
Member: Phospho-N-acetylmuramoyl-pentapeptide-transferase, gene mraY (Tgr7_0766), UniProt B8GMM6, EC 2.7.8.13
  UDP-N-acetyl-alpha-D-muramoyl-L-alanyl-gamma-D-glutamyl-meso-2,6-diaminopimeloyl-D-alanyl-D-alanine + di-trans,octa-cis-undecaprenyl phosphate = di-trans,octa-cis-undecaprenyl diphospho-N-acetyl-alpha-D-muramoyl-L-alanyl-D-glutamyl-meso-2,6-diaminopimeloyl-D-alanyl-D-alanine + UMP [RHEA:28386]
  Cofactors: Mg(2+)
  Location: Cell inner membrane; Multi-pass membrane protein
  Evidence for the pathway: by sequence model
Member: UDP-N-acetylglucosamine 1-carboxyvinyltransferase, gene murA (Tgr7_0742), UniProt B8GMK2, EC 2.5.1.7
  phosphoenolpyruvate + UDP-N-acetyl-alpha-D-glucosamine = UDP-N-acetyl-3-O-(1-carboxyvinyl)-alpha-D-glucosamine + phosphate [RHEA:18681]
  Location: Cytoplasm
  Evidence for the pathway: by sequence model

Pathway: peptidoglycan biosynthesis (cell wall biogenesis) in Thioalkalivibrio sulfidiphilus (strain HL-EbGR7).
